Regulator: VEPH1
Type: protein
Organism: Homo sapiens
Identifier: Q14D04
Protein name: Ventricular zone-expressed PH domain-containing protein homolog 1

Targets:
VEPH1 increases the expression of YAP1 by transcriptional regulation (indirect). PMID 23989952
VEPH1 represses the expression of LATS1 by transcriptional regulation (indirect). PMID 22055343
VEPH1 represses the expression of LATS1/2 (protein family) by transcriptional regulation (indirect). PMID 22055343
VEPH1 represses the expression of LATS2 by transcriptional regulation (indirect). PMID 22055343